IRF7: pathway-derived functional interactions
Reactome functional interaction network. Organism: Homo sapiens.

- IRF7 acts on [catalysis, shared input] UBE2N, UBE2V1.
- IRF7 is acted on by [activation, same complex, shared input] MYD88.
- IRF7 is acted on by [activation] DHX36.
- IRF7 is acted on by [expression control] SPI1, STAT2, ZEB1.
- IRF7 is functionally linked, without direction, to [same complex, same reaction] ACTB.
- IRF7 is functionally linked, without direction, to [same complex, shared input] ARID1A, ATF2, CD14, CREBBP, EP300, GTF2A1, GTF2B, GTF3A, IFIH1, IKBKE, IRAK1, IRAK4, IRF3, JUN, KAT2B, LY96, MAVS, NR3C1, POLR2, RELA, RIGI, RNF135, SMAD3, SMAD4, SMARCC2, TANK, TBK1, TICAM1, TICAM2, TLR3, TLR4, TLR7, TLR9, TRAF2, TRAF3, TRAF6, TRIM25, TRIM4.
- IRF7 is functionally linked, without direction, to [same complex] NCOA3.
- IRF7 is inhibited by (-) [inhibition] AAAS, KPNA2, NDC1, NUP107, NUP133, NUP153, NUP155, NUP160, NUP188, NUP205, NUP210, NUP214, NUP35, NUP37, NUP42, NUP43, NUP50, NUP54, NUP58, NUP62, NUP85, NUP88, NUP93, NUP98, POM121, POM121C, PTPN11, RAE1, RANBP2, SEC13, SEH1L, TPR.